# 2,3-Bis(p-methoxyphenyl)acrylonitrile
KEGG compound C14597
Also called: 2,3-Di(4-methoxyphenyl)acrylonitrile

Properties
* Formula: C17H15NO2
* Exact mass: 265.1103
* Mol weight: 265.3065

Cross-references
* CAS: 6443-74-9
* PubChem: 17395597
* ChEBI: 34226
* NIKKAJI: J800.721G
